MNXR203007: reaction in the MetaNetX namespace

Reaction: 2 Fe(II)-[cytochrome c] (MNXM1090057) + cinnamaldehyde (MNXM1364445) = 2 Fe(III)-[cytochrome c] (MNXM1090881) + cinnamyl alcohol (MNXM1371657)
Not balanced or not checked.
Compounds:
- Fe(II)-[cytochrome c] (MNXM1090057; rheaG:10350)
- cinnamaldehyde (MNXM1364445; chebi:142921), C9H8O, charge 0, SMILES O=CC=CC1=CC=CC=C1
- Fe(III)-[cytochrome c] (MNXM1090881; rheaG:14399)
- cinnamyl alcohol (MNXM1371657; chebi:17177), C9H10O, charge 0, SMILES OCC=CC1=CC=CC=C1

The same reaction in each source database:
- Rhea 79335: cinnamyl alcohol + 2 Fe(III)-[cytochrome c] = cinnamaldehyde + 2 Fe(II)-[cytochrome c] + 2 H(+)
